# The Vacuolar Iron Transporter (VIT) Family (TC 2.A.89)

Transporter Classification Database family. Class 2: Electrochemical Potential-driven Transporters; subclass 2.A: Porters (uniporters, symporters, antiporters).

Members of the VIT family (DUF125) have been characterized in yeast (Ccc1; TC #2.A.89.1.1) and plants (Vit1; TC #2.A.89.1.2) (Kim et al., 2006). The former transports Fe2+ and Mn2+ into the vacuole where Fe2+ is stored, while the latter has been shown to transport Fe2+. Mutants accumulate excess Fe2+ in the cytoplasm which can be toxic. Excess Fe2+ is taken up into the vacuole. Vacuolar iron storage is critical for seedling development, and so is Vit1. Vit2 and Ccc1 have 5 putative TMSs in a 2 + 2 + 1 arrangement. Homologues are found in eukaryotes, bacteria and archaea where they may have a 1 + 2 + 2 arrangement (e.g., TC #2.A.89.2.1 from Pyrococcus abyssi) or a 1 + 2 + 3 arrangement (e.g., TC #2.A.89.3.1 from Burkholderia phytofirmans). Other bacterial and archaeal homologues are about 250 aas in length. A 270 aa homologue EAN12646 from Frankia sp. has 5 TMSs in a 2 + 3 arrangement. A 399 residue homologue from Ustilago maydis (EAK82927) has 5 putative TMSs in a 2 + 3 arrangement with two less hydrophobic peaks between the 2 and 3 strongly hydrophobic peaks. Of the two pairs of 2 TMSs, the first peak is smaller than the second peak in both cases, suggesting that these proteins arose by an intragenic duplication followed by addition of other domains. The separation between the 2 pairs is variable (>100 aas to <20 aas). These proteins may have an extended hydrophilic N-terminus. Eukaryotic VIT family proteins probably function by an H+ antiport carrier-type mechanism accounting for vacuolar uptake. Ccc1/VIT1 homologs are widely distributed among organisms with the exception of animals. The recent elucidation of the crystal structure of a Ccc1/VIT1 plant ortholog has enabled the identification of both conserved and species-specific motifs required for metal transport. In Saccharomyces cerevisiae, multiple transcription factors including Yap5 and Msn2/Msn4 contribute to the expression of CCC1 under high-iron conditions. S. cerevisiae strains express a partially functional Ccc1 protein that renders them sensitive to iron. Different regulatory mechanisms have been described for non-Saccharomycetaceae Ccc1 homologs (Sorribes-Dauden et al. 2020).